# MIG1 regulon

Organism: Saccharomyces cerevisiae S288C
Source: Gene Ontology annotations (SGD)

Repressed targets (1):
- ENA1 (S000002447), Na(+)/Li(+)-exporting P-type ATPase ENA1: target of negative regulation of transcription by RNA polymerase II, genetic interaction, PMID 9858577; target of negative regulation of transcription by RNA polymerase II, mutant phenotype, PMID 9858577

Regulator gene: S000003003, transcription factor MIG1
